Serum transferrin carrying the xeno-tetrasaccharide NeuAc-Gal-GlcNAc2 is a biomarker of ALG1-CDG
Serum transferrin carrying the xeno-tetrasaccharide NeuAc-Gal-GlcNAc2 is a biomarker of ALG1-CDG. Per Bengtson, et al. J Inherit Metab Dis. ;39(1):107-114. PMC4822552, Fig 4

Relevant steps of the lipid-linked oligosaccharide (LLO) biosynthesis are indicated. After the deficient step (1.), normal LLO/protein bound oligosaccharides are depicted in black, white and grey whereas the biosynthetic pathway of the tetrasaccharide is in color. 1. Deficiency of the ALG1 catalyzed mannosylation causes the accumulation of GlcNAc2-P-P-Dol and lack of Man-GlcNAc2-P-P-Dol. 2. The GlcNAc2-P-P-Dol is flipped to the inside of the ER, presumably by the RFT1-encoded “flippase”. 3. The GlcNAc2-Dol serves as a donor substrate for the oligosaccharyltransferase (OST) forming N-linked chitobiose. 4. The chitobiosylated protein is recognized by a β1,4-galactosyltransferase (GalT) in Golgi forming Gal-GlcNAc2-protein. 5. The structure is finalized by the addition of NeuAc by the action of a sialyltransferase (SiaT).

Automatic matches of the figure's words to Homo sapiens gene names (unchecked): GAL, ALG1, RFT1, GALT
